NSC 23766
organism not stated, Comparative Toxicogenomics Database, MeSH C487513

NSC 23766 results in decreased activity of protein:
- RAC1 (PMID 19632255)
